ADCYAP1R1: pathway-derived functional interactions
Reactome functional interaction network. Organism: Homo sapiens.

- ADCYAP1R1 is acted on by [catalysis, same complex, shared input] GNAS, GNB1, GNG2.
- ADCYAP1R1 is acted on by [catalysis, shared input] ADORA2B.
- ADCYAP1R1 is functionally linked, without direction, to [same complex, shared input] ADCYAP1, NTRK1, NTRK2.